Pathway figure: Fucoxanthin from Algae to Human, an Extraordinary Bioresource: Insights and Advances in up and Downstream Processes
Paper: Fucoxanthin from Algae to Human, an Extraordinary Bioresource: Insights and Advances in up and Downstream Processes. Anne Pajot, et al. Mar Drugs. 2022 Apr;20(4):222. PMC9027613, F3

Caption: Hypothetic pathway of the fucoxanthin final synthesis reactions. Orange: genes implied in biosynthesis.
